Reaction: UDP (MNXM1102128) + 1,2-Diacyl-3-beta-D-galactosyl-sn-glycerol (n-C18 3) (MNXM146475) = UDP-alpha-D-galactose (MNXM1104754) + 1,2-Diacyl-sn-glycerol (dioctadec-6-9-12-trienoyl, n-C18 3) (MNXM147345)
Not balanced or not checked.
Compounds:
- UDP (MNXM1102128; chebi:58223), C9H11N2O12P2, charge -3, SMILES O=C1C=CN([C@@H]2O[C@H](COP(=O)([O-])OP(=O)([O-])[O-])[C@@H](O)[C@H]2O)C(=O)N1
- 1,2-Diacyl-3-beta-D-galactosyl-sn-glycerol (n-C18 3) (MNXM146475; biggM:mgdg183_6_9_12)
- UDP-alpha-D-galactose (MNXM1104754; chebi:66914), C15H22N2O17P2, charge -2, SMILES O=C1C=CN([C@@H]2O[C@H](COP(=O)([O-])OP(=O)([O-])O[C@H]3O[C@H](CO)[C@H](O)[C@H](O)[C@H]3O)[C@@H](O)[C@H]2O)C(=O)N1
- 1,2-Diacyl-sn-glycerol (dioctadec-6-9-12-trienoyl, n-C18 3) (MNXM147345; biggM:12dgr183_6_9_12)

The same reaction in each source database:
- BiGG: H+ + UDP C9H11N2O12P2 + 1,2-Diacyl-3-beta-D-galactosyl-sn-glycerol (n-C18 3) = UDPgalactose + 1,2-Diacyl-sn-glycerol (dioctadec-6-9-12-trienoyl, n-C18 3)

Names: UDPgalactose 1,2-diacylglycerol 3-beta-D-galactosyltransferase (n-C18 3)

Source identifiers: BiGG MGDG183_6_9_12
MetaNetX MNXR101520
